Ndufv1 (MGI:MGI:107851)
GO-CAM causal activity model. Organism: Mus musculus.

Annotated activities:
- Ndufv1 has protein binding; input Dnajc15 [physical interaction: PMID 23530063]
Other statements:
- Ndufv1 (located in mitochondrial inner membrane) [high throughput direct assay: PMID 12865426]
- Ndufv1 (located in mitochondrion (part of brain)) [high throughput direct assay: PMID 14651853]
- Ndufv1 (located in mitochondrion (part of heart)) [high throughput direct assay: PMID 14651853]
- Ndufv1 (located in mitochondrion (part of liver)) [high throughput direct assay: PMID 14651853]
- Ndufv1 (located in mitochondrion (part of metanephros)) [high throughput direct assay: PMID 14651853]
- Ndufv1 (located in mitochondrion) [high throughput direct assay: PMID 18614015]